Dap3 (MGI:MGI:1929538)
GO-CAM causal activity model. Organism: Mus musculus.

Annotated activities:
- Dap3 acts causally upstream of or within apoptotic mitochondrial changes [PMID 11017876]
Other statements:
- Dap3 (located in mitochondrial matrix) [PMID 11017876]
- Dap3 (located in mitochondrion) [PMID 18614015]